RET-Rai complex
Homo sapiens, CORUM

RAI protein forms complexes with two variants of RET oncoprotein: MEN2A and PTC.

Functions: cell surface receptor signaling pathway
Purification: coimmunoprecipitation
Reference: PMID 15940252

Subunits (2):
- RET (ret proto-oncogene): Proto-oncogene tyrosine-protein kinase receptor Ret
- SHC3 (SHC adaptor protein 3): SHC-transforming protein 3
